MNXR154228: N Acetylmethionine sulfoximine transport periplasm

Reaction: N Acetylmethionine sulfoximine (MNXM1092516) [side 1] = N Acetylmethionine sulfoximine (MNXM1092516) [side 2]
Mass and charge balanced. Transport between compartments.

The same reaction in each source database:
- BiGG ACMTSOXINtex (N Acetylmethionine sulfoximine transport periplasm): N Acetylmethionine sulfoximine [periplasm] = N Acetylmethionine sulfoximine [extracellular]
- BiGG ACMTSOXINtpp (N Acetylmethionine sulfoximine transport citoplasm): N Acetylmethionine sulfoximine [cytosol] = N Acetylmethionine sulfoximine [periplasm]
- BiGG EX_acmtsoxin_e (N Acetylmethionine sulfoximine exchange): N Acetylmethionine sulfoximine [model boundary] = N Acetylmethionine sulfoximine [extracellular]
